# Mat/Ecp fimbriae periplasmic chaperone
KEGG ortholog K21968
Symbol: ecpE, matF

[Genes in model organisms]
* Escherichia coli K-12 MG1655: ecpE
